Pathway: L-methionine biosynthesis via de novo pathway
Organism: Salsola kali (Prickly saltwort) (Kali turgidum)

Class: Amino-acid biosynthesis

Sub-pathway: L-methionine from L-homocysteine (MetE route)
Step 1 of 1: 5-methyltetrahydropteroyltriglutamate--homocysteine methyltransferase, UniProt C1KEU0, EC 2.1.1.14
  5-methyltetrahydropteroyltri-L-glutamate + L-homocysteine = tetrahydropteroyltri-L-glutamate + L-methionine [RHEA:21196]
  Cofactors: Zn(2+)
  Function: Catalyzes the transfer of a methyl group from 5-methyltetrahydrofolate to homocysteine resulting in methionine formation.
  Evidence for the pathway: by similarity
